SIRT1 (sirtuin 1)
Signalling relations curated in SPIKE. Organism: Homo sapiens.

- Member of: Sirtuins (family); HIC1/SIRT1 (complex); eNoSC (complex)
- Upstream: MIR34A inhibits (-) SIRT1 [Yamakuchi 2008, PMID 18755897]
- Upstream: ELAVL1 activates (+) SIRT1 by mrna stability [Abdelmohsen 2007, PMID 17317627]
- Upstream: RPS19BP1 activates (+) the regulation of TP53 by SIRT1 by physical interaction, acting on SIRT1 [Kim 2007, PMID 17964266]
- Upstream: CK2 activates (+) SIRT1 by phosphorylation [Kang 2009, PMID 19680552]
- Upstream: FOXL2 activates (+) SIRT1 by transcription regulation [Benayoun 2009, PMID 19010791]
- Upstream: HIC1 regulates (effect not stated) SIRT1 by transcription regulation [Chen 2005, PMID 16269335]
- Downstream: SIRT1 inhibits (-) PER2 by deacetylation [Asher 2008, PMID 18662546]
- Downstream: SIRT1 activates (+) FOXO1 by deacetylation [Frescas 2005, PMID 15788402] [Brunet 2004, PMID 14976264]
- Downstream: SIRT1 activates (+) SUV39H1 by deacetylation [Vaquero 2007, PMID 18004385]
- Downstream: SIRT1 inhibits (-) the regulation of FASLG by FOXO3 by deacetylation, acting on FOXO3 [Brunet 2004, PMID 14976264]
- Downstream: SIRT1 activates (+) FOXO3 by deacetylation. SIRT1 attenuates FOXO3-dependent apoptosis in the presence of stress stimuli. By deacetylating FOXO transcription factors, SIRT1 might tip FOXO-dependent responses away from cell death and toward stress resistance. [Brunet 2004, PMID 14976264]
- Downstream: SIRT1 activates (+) the regulation of CDKN1B by FOXO3 by deacetylation, acting on FOXO3 [Brunet 2004, PMID 14976264]
- Downstream: SIRT1 activates (+) the regulation of GADD45A by FOXO3 by deacetylation, acting on FOXO3 [Brunet 2004, PMID 14976264]
- Downstream: SIRT1 inhibits (-) FOXO1 by deacetylation [Motta 2004, PMID 14980222]
- Downstream: SIRT1 inhibits (-) FOXO3 by deacetylation. Inhibition of the apoptotic-related genes that are transcriptionaly upregulated ny foxo3 and other foxos. [Motta 2004, PMID 14980222] [Brunet 2004, PMID 14976264]
- Downstream: SIRT1 activates (+) NBN by deacetylation [Yuan 2007, PMID 17612497]
- Downstream: SIRT1 activates (+) DVL by physical interaction [Holloway 2010, PMID 20439735]
- Downstream: SIRT1 inhibits (-) KAT5 by deacetylation [Wang 2010, PMID 20100829]
- Downstream: SIRT1 inhibits (-) NFkB Complex by deacetylation, acting on RELA [Salminen 2009, PMID 19408108] [Yeung 2004, PMID 15152190]
- Downstream: SIRT1 inhibits (-) NFkB by deacetylation, acting on RELB [Salminen 2009, PMID 19408108] [Salminen 2008, PMID 18193389] [Yeung 2004, PMID 15152190]
- Downstream: SIRT1 inhibits (-) INfkB COMPLEX by deacetylation, acting on NFKBIA [Salminen 2009, PMID 19408108] [Yeung 2004, PMID 15152190]
- Downstream: SIRT1 inhibits (-) WRN by deacetylation [Li 2010, PMID 20428248]
- Downstream: SIRT1 activates (+) XRCC6 by deacetylation [Jeong 2007, PMID 17334224]
- Downstream: SIRT1 activates (+) the regulation of PPARG by NCOR2 by deacetylation, acting on NCOR2 [Picard 2004, PMID 15175761]
- Downstream: SIRT1 activates (+) the regulation of PPARG by NCOR1 by deacetylation, acting on NCOR1 [Picard 2004, PMID 15175761]
- Downstream: SIRT1 activates (+) APEX1 by deacetylation [Yamamori 2010, PMID 19934257]
- Downstream: SIRT1 inhibits (-) H3 by deacetylation, acting on H3C7 [Das 2009, PMID 19270680]
- Downstream: SIRT1 inhibits (-) TP53 by deacetylation [Kim 2007, PMID 17964266]
- Downstream: SIRT1 inhibits (-) TAF1A by deacetylation [Lempiainen 2009, PMID 19796927]
- Downstream: SIRT1 activates (+) Foxos by deacetylation [Salminen 2008, PMID 18193389] [Frescas 2005, PMID 15788402]
- Interacts with: FOXO4 [PMID 15126506]; FOXL2 [PMID 19010791]; ACACA (IP) [PMID 19343720]; C1QBP (IP) [PMID 16713569]; NBN [PMID 17612497]; GAPDH (IP) [PMID 16713569]; PPARG [PMID 15175761]; TP53 (IP) [PMID 16713569]; CSNK2B (IP) [PMID 16713569]; ATP1A3 (IP) [PMID 16713569]; DVL (IP) [PMID 20439735]; HEY2 (IP) [PMID 16189514]; XRCC6 (IP) [PMID 16189514]; EIF6 [PMID 18662547]; HIC1 [PMID 17283066]; FOXO3 [PMID 14980222, 15917664]; H1 (IP) [PMID 15469825]; RRP8 (IP) [PMID 18485871]; NCOR1 (IP) [PMID 16713569]